2alpha-Methylpregn-4-ene-3,11,20-trione
KEGG compound C15301
Also called: 2alpha-Methyl-11-oxoprogesterone

## Properties
Formula: C22H30O3
Exact mass: 342.2195
Mol weight: 342.47

## Cross-references
PubChem: 17396298
ChEBI: 79803
J-GLOBAL: J2.793.734I
